UDP-alpha-D-glucuronate biosynthesis in Streptococcus pyogenes serotype M3 (strain ATCC BAA-595 / MGAS315)

Class: Nucleotide-sugar biosynthesis

Sub-pathway: UDP-alpha-D-glucuronate from UDP-alpha-D-glucose
Step 1 of 1: UDP-glucose 6-dehydrogenase, gene hasB (SpyM3_1852), UniProt P0DG68, EC 1.1.1.22
  UDP-alpha-D-glucose + 2 NAD(+) + H2O = UDP-alpha-D-glucuronate + 2 NADH + 3 H(+) [RHEA:23596]
  Function: Catalyzes the formation of UDP-glucuronic acid which is required for capsular hyaluronic acid synthesis.
